Peptidoglycan biosynthesis in Chlamydia caviae (strain ATCC VR-813 / DSM 19441 / 03DC25 / GPIC) (Chlamydophila caviae)

Class: Cell wall biogenesis

Member: Phospho-N-acetylmuramoyl-pentapeptide-transferase, gene mraY (CCA_00868), UniProt Q821S0, EC 2.7.8.13
  UDP-N-acetyl-alpha-D-muramoyl-L-alanyl-gamma-D-glutamyl-meso-2,6-diaminopimeloyl-D-alanyl-D-alanine + di-trans,octa-cis-undecaprenyl phosphate = di-trans,octa-cis-undecaprenyl diphospho-N-acetyl-alpha-D-muramoyl-L-alanyl-D-glutamyl-meso-2,6-diaminopimeloyl-D-alanyl-D-alanine + UMP [RHEA:28386]
  Cofactors: Mg(2+)
  Location: Cell inner membrane; Multi-pass membrane protein
  Function: Catalyzes the initial step of the lipid cycle reactions in the biosynthesis of the cell wall peptidoglycan: transfers peptidoglycan precursor phospho-MurNAc-pentapeptide from UDP-MurNAc-pentapeptide onto the lipid carrier undecaprenyl phosphate, yielding undecaprenyl-pyrophosphoryl-MurNAc-pentapeptide, known as lipid I.
  Evidence for the pathway: by sequence model
Member: UDP-N-acetylenolpyruvoylglucosamine reductase, gene murB (CCA_00773), UniProt Q822B0, EC 1.3.1.98
  UDP-N-acetyl-alpha-D-muramate + NADP(+) = UDP-N-acetyl-3-O-(1-carboxyvinyl)-alpha-D-glucosamine + NADPH + H(+) [RHEA:12248]
  Cofactors: FAD
  Location: Cytoplasm
  Function: Cell wall formation.
  Evidence for the pathway: by sequence model
Member: Bifunctional enzyme MurC/Ddl, gene murC/ddlA (CCA_00863), UniProt Q821S4, EC 6.3.2.8, 6.3.2.4
  UDP-N-acetyl-alpha-D-muramate + L-alanine + ATP = UDP-N-acetyl-alpha-D-muramoyl-L-alanine + ADP + phosphate + H(+) [RHEA:23372]
  2 D-alanine + ATP = D-alanyl-D-alanine + ADP + phosphate + H(+) [RHEA:11224]
  Cofactors: Mg(2+), Mn(2+)
  Location: Cytoplasm
Member: UDP-N-acetylmuramoylalanine--D-glutamate ligase, gene murD (CCA_00867), UniProt Q821S1, EC 6.3.2.9
  UDP-N-acetyl-alpha-D-muramoyl-L-alanine + D-glutamate + ATP = UDP-N-acetyl-alpha-D-muramoyl-L-alanyl-D-glutamate + ADP + phosphate + H(+) [RHEA:16429]
  Location: Cytoplasm
  Evidence for the pathway: by sequence model
Member: UDP-N-acetylmuramoyl-L-alanyl-D-glutamate--2,6-diaminopimelate ligase, gene murE (CCA_00376), UniProt Q823N2, EC 6.3.2.13
  UDP-N-acetyl-alpha-D-muramoyl-L-alanyl-D-glutamate + meso-2,6-diaminopimelate + ATP = UDP-N-acetyl-alpha-D-muramoyl-L-alanyl-gamma-D-glutamyl-meso-2,6-diaminopimelate + ADP + phosphate + H(+) [RHEA:23676]
  Cofactors: Mg(2+)
  Location: Cytoplasm
  Evidence for the pathway: by sequence model
Member: UDP-N-acetylglucosamine--N-acetylmuramyl-(pentapeptide) pyrophosphoryl-undecaprenol N-acetylglucosamine transferase, gene murG (CCA_00864), UniProt Q820E0, EC 2.4.1.227
  di-trans,octa-cis-undecaprenyl diphospho-N-acetyl-alpha-D-muramoyl-L-alanyl-D-glutamyl-meso-2,6-diaminopimeloyl-D-alanyl-D-alanine + UDP-N-acetyl-alpha-D-glucosamine = di-trans,octa-cis-undecaprenyl diphospho-[N-acetyl-alpha-D-glucosaminyl-(1->4)]-N-acetyl-alpha-D-muramoyl-L-alanyl-D-glutamyl-meso-2,6-diaminopimeloyl-D-alanyl-D-alanine + UDP + H(+) [RHEA:31227]
  Location: Cell inner membrane; Peripheral membrane protein; Cytoplasmic side
  Evidence for the pathway: by sequence model
